Possible Homo sapiens genes, matched automatically to the figure's text: DIO2, PARP1, EPRS1, HPD, CCN6, AGO2, VSX1, TSHB, CGA

Caption: Proposed subfunctionalization of TSHa and TSHb, with potential role of TSHb in Atlantic salmon smoltification. In birds and mammals, the same gene (tshβ) is expressed by the “classical” TSH cells of the adenohypophysis and by the fewer TSH cells from the pars tuberalis (PT). PT-TSH is involved in the photoperiodic regulation of seasonal life traits,,, by increasing brain deiodinase 2 (DIO2) and stimulating the conversion of thyroxin (T4) into triiodothyronine (T3). Salmon tshβa and tshβb paralogs are expressed by distinct cell populations as shown by FISH. We propose that tshβb cells located in the dorsal region of the pars proximal distalis (PPD) may be related to the PT-TSH cells in birds and mammals, and infer a subfunctionalization of salmon tshβa and tshβb paralogs. We revealed a peak expression of tshβ at smoltification, concomitant to the inversion of rheotaxis initiating downstream migration. An increase in brain dio2b paralog was reported at smoltification in Atlantic salmon and we hypothesize that the peak expression of tshβb may be responsible for this activation. Salmon TSHb may play a key-role in the environmental and internal regulation of smoltification and downstream migration, via similar signalling pathway as bird and mammal PT-TSH.
Paper: Functional divergence of thyrotropin beta-subunit paralogs gives new insights into salmon smoltification metamorphosis. Mitchell S. Fleming, et al. Sci Rep. 2019;9:4561. PMC6418267, F8
Pathway figure: Proposed subfunctionalization of TSHa and TSHb, with potential role of TSHb in Atlantic salmon smoltification
